hsa-miR-192*
Organism: Homo sapiens
Identifier: MIMAT0004543

Regulation collected from pathway and interaction resources:
TP53 (Cellular tumor antigen p53) induces transcription of hsa-miR-192* [TransmiR; PMID 19074875, 19074876, 19088023, 21518799, 22264233]
HNF1A (Hepatocyte nuclear factor 1-alpha) induces transcription of hsa-miR-192* [TransmiR; PMID 18492795, 22264233, 28465351]
HNF4A (Hepatocyte nuclear factor 4-alpha) induces transcription of hsa-miR-192* [TransmiR; PMID 28217257, 28465351]
SMAD3 (SMAD family member 3) induces transcription of hsa-miR-192* [TransmiR; PMID 20488955, 23126427]
ETS1 (Protein C-ets-1) represses transcription of hsa-miR-192* [TransmiR; PMID 23737551]
RELA (Transcription factor p65) represses transcription of hsa-miR-192* [TransmiR; PMID 25489847]
TGFB1 (Transforming growth factor beta-1 proprotein) represses transcription of hsa-miR-192* [TransmiR; PMID 22264233]
TWIST1 (Twist-related protein 1) represses transcription of hsa-miR-192* [TransmiR; PMID 27041221]